MNXR157024: 8 Phenyloctanoic acid exchange

Reaction: 8 Phenyloctanoic acid [side 1] = 8 Phenyloctanoic acid [side 2]
Mass and charge balanced. Transport between compartments.

The same reaction in each source database:
- BiGG EX_pheocta_e (8 Phenyloctanoic acid exchange): 8 Phenyloctanoic acid [model boundary] = 8 Phenyloctanoic acid [extracellular]
- BiGG PHEOCTAtexi (8 Phenyloctanoic acid transport via diffusion extracellular to periplasm): 8 Phenyloctanoic acid [periplasm] = 8 Phenyloctanoic acid [extracellular]
